MNXR103862: Unspecific Monooxygenase

Reaction: FADH2 (MNXM1105762) + (5Z,8Z,11Z,14Z)-eicosatetraenoate (MNXM1107770) + 2 H(+) (MNXM1) + O2 (MNXM735438) = FAD (MNXM1364149) + 5,6-epoxy-(8Z,11Z,14Z)-eicosatrienoate (MNXM6120) + H2O (WATER)
Mass and charge balanced.
Compounds:
- FADH2 (MNXM1105762; chebi:58307), C27H33N9O15P2, charge -2, SMILES CC1=CC2=C(C=C1C)N(C[C@H](O)[C@H](O)[C@H](O)COP(=O)([O-])OP(=O)([O-])OC[C@H]1O[C@@H](N3C=NC4=C3N=CN=C4N)[C@H](O)[C@@H]1O)C1=C(N2)C(=O)NC(=O)N1
- (5Z,8Z,11Z,14Z)-eicosatetraenoate (MNXM1107770; chebi:32395), C20H31O2, charge -1, SMILES CCCCC/C=C\C/C=C\C/C=C\C/C=C\CCCC(=O)[O-]
- H(+) (MNXM1; mnx:PROTON), H, charge 1, SMILES [H+]
- O2 (MNXM735438; chebi:15379), O2, charge 0, SMILES O=O
- FAD (MNXM1364149; chebi:57692), C27H33N9O15P2, charge 0, SMILES CC1=CC2=C(C=C1C)N(C[C@H](O)[C@H](O)[C@H](O)COP(=O)(O)OP(=O)(O)OC[C@H]1O[C@@H](N3C=NC4=C3N=CN=C4N)[C@H](O)[C@@H]1O)C1=NC(=O)NC(=O)C1=N2
- 5,6-epoxy-(8Z,11Z,14Z)-eicosatrienoate (MNXM6120; chebi:131992), C20H31O3, charge -1, SMILES CCCCC/C=C\C/C=C\C/C=C\CC1OC1CCCC(=O)[O-]
- H2O (WATER; mnx:WATER), H2O, charge 0, SMILES [H]O[H]

The same reaction in each source database:
- BiGG RE3286C (Unspecific Monooxygenase): Flavin adenine dinucleotide oxidized + H2O H2O + 5,6-EET = Flavin adenine dinucleotide reduced + O2 O2 + Arachidonic acid
- BiGG RE3286R (RE3286): H2O H2O + Flavin adenine dinucleotide oxidized + 5,6-EET = O2 O2 + Arachidonic acid + Flavin adenine dinucleotide reduced
- VMH RE3286C: O2 + arachidonate + Flavin adenine dinucleotide reduced => Water + Flavin adenine dinucleotide oxidized + 5,6-EET
- VMH RE3286R: O2 + arachidonate + Flavin adenine dinucleotide reduced => Water + Flavin adenine dinucleotide oxidized + 5,6-EET
